Organism: Homo sapiens
Source: UniProt location, location

Members (494):
ACTR1A, ACTR1B, AGBL2, AGBL4, AHI1, AJUBA, AKAP11, AKAP9, AKNA, ALDOB, ALMS1, ALPK1, ARFGEF2, ARL2, ARL2BP, ARL3, ARMC9, ATF4, ATF5, ATM, ATP6V1D, ATXN10, AUNIP, AURKA, BBS1, BBS2, BBS4, BBS5, BBS7, BBS9, BCCIP, BCL2L1, BICDL1, BIRC6, BLOC1S2, BOD1, BOD1L2, BRCA2, BRSK1, BRSK2, BUB1B, C10orf90, C2CD3, CABCOCO1, CADPS2, CALM1, CALM2, CALM3, CAMK2B, CBY1
CC2D1A, CCDC102B, CCDC112, CCDC116, CCDC120, CCDC124, CCDC13, CCDC14, CCDC141, CCDC146, CCDC15, CCDC18, CCDC22, CCDC28B, CCDC38, CCDC42, CCDC57, CCDC61, CCDC66, CCDC68, CCDC78, CCDC8, CCDC81, CCDC85B, CCDC88A, CCDC92, CCNB1, CCNF, CCP110, CCSAP, CCT4, CCT5, CCT8, CDC14A, CDC16, CDC20, CDC25B, CDC42, CDK1, CDK2, CDK5RAP2, CDK5RAP3, CDK6, CDKL5, CENATAC, CEP104, CEP112, CEP120, CEP126, CEP128
CEP131, CEP135, CEP152, CEP162, CEP164, CEP170, CEP19, CEP192, CEP20, CEP250, CEP290, CEP295, CEP350, CEP41, CEP43, CEP44, CEP55, CEP57, CEP57L1, CEP63, CEP68, CEP70, CEP72, CEP76, CEP78, CEP83, CEP85, CEP85L, CEP89, CEP95, CEP97, CETN1, CETN2, CETN3, CFAP184, CFAP20, CFAP263, CFAP53, CFAP58, CFAP96, CHD3, CHD4, CHEK1, CIB1, CIBAR1, CIBAR2, CIR1, CKAP5, CLASP1, CLASP2
CLIC4, CNTLN, CNTRL, CNTROB, CPAP, CPLANE2, CRMP1, CROCC, CSAG1, CSNK1A1, CSNK1D, CSPP1, CSTPP1, CTDP1, CTNNB1, CUL3, CUL7, CYLD, DAPK3, DCAF1, DCAF12, DCLRE1B, DCTN1, DCTN2, DCTN3, DCTN4, DDX11, DDX3X, DHX9, DIAPH1, DISC1, DNM2, DTL, DYNC2I1, DYNC2I2, DYNC2LI1, DYNLL1, DYRK3, DZANK1, DZIP1, DZIP1L, ECPAS, ECT2, EEF1AKMT3, EFHC1, ENKD1, ENTR1, ERC1, ERCC6L2, EVI5
EXOC4, EYS, FAM110A, FAM110B, FAM110C, FAM161A, FAM184A, FBF1, FBXL13, FBXL7, FBXO31, FEZ1, FIGN, FLCN, FLII, FRY, FSD1, FTCD, GIT1, GNAI1, GNAI2, GNAI3, HAUS1, HAUS2, HAUS3, HAUS4, HAUS5, HAUS6, HAUS7, HAUS8, HDAC6, HEPACAM2, HERC2, HNRNPU, HOOK2, HSF1, HSPA1A, HSPA1B, HYLS1, IFT140, IFT20, IFT88, ILK, INTU, IQCB1, IRAG2, IST1, JTB, KAT2A, KAT2B
KATNA1, KATNB1, KHDC3L, KIAA0586, KIAA0753, KIAA1217, KIF13A, KIF18A, KIF20B, KIF24, KIF25, KIF2A, KIF2B, KIF3A, KIFC1, KIFC3, KIZ, KLHL22, KMT2E, LATS1, LATS2, LCA5, LIMK2, LRRC45, LRRC49, LRRCC1, LRWD1, LUZP1, LZTS2, MAD1L1, MAGI2, MAK, MAP10, MAP2K1, MAP3K11, MAP7D1, MAP7D2, MAPK1, MAPK15, MAPRE1, MARK4, MASTL, MCPH1, MCRS1, MDM1, MIB1, MICALL1, MKKS, MKS1, MLLT11
MMS19, MPHOSPH9, MPLKIP, MVB12A, MZT1, MZT2A, MZT2B, NCKAP5L, NDE1, NDEL1, NDRG1, NEDD1, NEIL1, NEK1, NEK2, NEK6, NEK7, NEK8, NEURL4, NFS1, NIN, NINL, NME7, NPHP4, NPM1, NR3C1, NSFL1C, NUBP1, NUBP2, NUDCD2, NUMA1, NUP62, OBSL1, ODAD3, ODF1, ODF2, ODF2L, OFD1, PAFAH1B1, PAK1, PARD6A, PARP3, PCM1, PCNT, PDCD6IP, PDE4D, PDE4DIP, PHF1, PIBF1, PJA2
PLA2G3, PLEKHA7, PLK1, PLK2, PLK3, PLK4, POC1A, POC1B, POC5, PPP1R35, PPP1R42, PPP4C, PPP4R2, PPP4R3A, PPP4R3B, PROSER3, PSKH1, PTK2, PTPN20, RAB11FIP3, RAB11FIP4, RAB34, RAB3IP, RAB6C, RAB8A, RABEP2, RABGAP1, RABL2B, RAD18, RAD51, RAD51D, RASSF1, RASSF10, RASSF7, RBBP6, RELB, RGCC, RGS14, RILPL1, RILPL2, RITA1, RNF19A, ROCK1, ROCK2, RPGRIP1L, RPS7, RRP7A, RTRAF, RTTN, RUVBL1
SAC3D1, SASS6, SAXO1, SCLT1, SCYL1, SDCCAG8, SEPTIN1, SFI1, SGO1, SIRT2, SKA1, SLF1, SLMAP, SNCG, SNX10, SPAG5, SPAST, SPATC1, SPDL1, SPICE1, SPMIP4, SPOUT1, SSNA1, SSX2IP, STARD9, STIL, STK3, STOX1, STX1B, TACC1, TACC2, TACC3, TAPT1, TBC1D31, TBCCD1, TBCD, TCHP, TCP1, TEDC1, TEDC2, TENT5C, TESK1, TEX9, TMUB1, TNKS, TOPBP1, TP53, TPGS1, TPGS2, TRIM43
TRIM69, TRIOBP, TRIP4, TSG101, TSGA10, TSKS, TSSK2, TTBK2, TTC23L, TTC28, TTC8, TTLL12, TUBD1, TUBE1, TUBG1, TUBG2, TUBGCP2, TUBGCP3, TUBGCP4, TUBGCP5, TUBGCP6, TXNDC9, UBXN2B, UBXN6, UNC119, USH1G, USP20, USP33, USP50, UXT, WASH2P, WASH3P, WASHC1, WDR35, WDR62, WDR90, WRAP73, XRCC2, YES1, YPEL5, ZFYVE19, ZFYVE26, ZMYND10, ZNF365

Category: Centrosome